REPS1: pathway-derived functional interactions
Reactome functional interaction network. Organism: Homo sapiens.

- REPS1 is acted on by [activation] ARF6, ARFGAP1.
- REPS1 is functionally linked, without direction, to [same complex, shared input] AAK1, ACTR2, ACTR3, ADRB2, AGFG1, AMPH, AP2A1, AP2A2, AP2B1, AP2M1, AP2S1, APOB, AREG, ARPC1A, ARPC2, ARPC3, ARPC4, ARPC5, ARRB1, ARRB2, AVP, AVPR2, BIN1, BTC, CBL, CD3D, CD3G, CD4, CFTR, CHRM2, CLTA, CLTB, CLTC, CLTCL1, CTTN, DAB2, DNAJC6, DNM2, DVL2, EGF, EGFR, EPGN, EPS15L1, EREG, FCHO1, FCHO2, FNBP1, FNBP1L, FZD4, GAK, GAPVD1, GRB2, HBEGF, HGS, HIP1, HIP1R, HSPA8, IGF2R, IL7R, ITSN1, KIAA0319, LDLR, LDLRAP1, LRP2, M6PR, NECAP1, OCRL, PACSIN2, PICALM, PIK3C2A, RAB5A, REPS2, RPS27A, SCARB2, SGIP1, SH3GL2, SH3KBP1, SLC18A3, SLC2A8, SNX9, STAM, STAM2, STON2, SYNJ1, SYNJ2, SYT1, SYT2, SYT9, TF, TFRC, TGFA, TGOLN2, TRIP10, UBA52, UBB, UBC, VAMP2, VAMP3, VAMP4, VAMP7, VAMP8, WASL, WNT5A.
- REPS1 is inhibited by (-) [inhibition, same complex, shared input] EPN1, EPN2, EPS15.
- REPS1 is inhibited by (-) [inhibition] UBQLN2.